MNXR165266: reaction in the MetaNetX namespace

Reaction: UDP + H(+) + gamma-tomatine = UDP-alpha-D-glucose + tomatidine galactoside
Mass and charge balanced.
Compounds:
- UDP (MNXM1102128; chebi:58223), C9H11N2O12P2, charge -3, SMILES O=C1C=CN([C@@H]2O[C@H](COP(=O)([O-])OP(=O)([O-])[O-])[C@@H](O)[C@H]2O)C(=O)N1
- H(+) (MNXM1; mnx:PROTON), H, charge 1, SMILES [H+]
- gamma-tomatine (MNXM521830; metacycM:CPD-18640), C39H65NO12, charge 0, SMILES C[C@H]1CC[C@]2(NC1)O[C@H]1C[C@H]3[C@@H]4CC[C@H]5C[C@@H](O[C@@H]6O[C@H](CO)[C@H](O[C@@H]7O[C@H](CO)[C@@H](O)[C@H](O)[C@H]7O)[C@H](O)[C@H]6O)CC[C@]5(C)[C@H]4CC[C@]3(C)[C@H]1[C@@H]2C
- UDP-alpha-D-glucose (MNXM1364019; chebi:58885), C15H22N2O17P2, charge -2, SMILES O=C1C=CN([C@@H]2O[C@H](COP(=O)([O-])OP(=O)([O-])O[C@H]3O[C@H](CO)[C@@H](O)[C@H](O)[C@H]3O)[C@@H](O)[C@H]2O)C(=O)N1
- tomatidine galactoside (MNXM683690; metacycM:CPD-18641), C33H55NO7, charge 0, SMILES C[C@H]1CC[C@]2(NC1)O[C@H]1C[C@H]3[C@@H]4CC[C@H]5C[C@@H](O[C@@H]6O[C@H](CO)[C@H](O)[C@H](O)[C@H]6O)CC[C@]5(C)[C@H]4CC[C@]3(C)[C@H]1[C@@H]2C
EC numbers: 2.4.1

The same reaction in each source database:
- MetaCyc RXN18C3-10: UDP-alpha-D-glucose + tomatidine galactoside => gamma-tomatine + UDP + H+
